Organism: Mus musculus
Source: CORUM
Purification: coimmunoprecipitation; two hybrid
Reference: PMID 7568177

Subunits (4):
- Gata2 (GATA binding protein 2): Endothelial transcription factor GATA-2
- Lmo2 (LIM domain only 2): Rhombotin-2
- Tal1 (T cell acute lymphocytic leukemia 1): T-cell acute lymphocytic leukemia protein 1 homolog
- Tcf3 (transcription factor 3): Transcription factor E2-alpha

Complex: Gata2-Tal1-Tcf3-Lmo2 complex
Complexes involving RBTN2, TAL1, and GATA1 (or -2), together with E47, the basic helix-loop-helix heterodimerization partner of TAL1, could be demonstrated. Thus, a molecular link exists between three proteins crucial for erythropoiesis, and the data suggest that variations in amounts of complexes involving RBTN2, TAL1, and GATA1 (or -2) could be important for erythroid differentiation.
Functions: regulation of RNA biosynthetic process; regulation of transcription, DNA-templated; erythrocyte differentiation
